Ptger1 (MGI:MGI:97793)
GO-CAM causal activity model. Organism: Mus musculus.

Annotated activities:
- Ptger1 acts causally upstream of or within response to lipopolysaccharide [mutant phenotype: PMID 15834430]